Pathway figure: This figure illustrates the relevant pathways involved in the fermentation of AAs, such as glutamate and lysine, as well as the fermentation of polysaccharides to produce butyrate within the metabolism of gut microbiota
Paper: A Review of Nutritional Regulation of Intestinal Butyrate Synthesis: Interactions Between Dietary Polysaccharides and Proteins. Meiyu Yuan, et al. Foods. 2025 Nov;14(21). PMC12607390, F1

Caption: This figure illustrates the relevant pathways involved in the fermentation of AAs, such as glutamate and lysine, as well as the fermentation of polysaccharides to produce butyrate within the metabolism of gut microbiota. It integrates the Wood–Ljungdahl pathway, highlighting the material transformations and interactions among various metabolic routes. Different colored dashed boxes represent distinct metabolic pathways: the blue dashed box encompasses amino acid metabolism pathways; the green dashed box indicates the Wood–Ljungdahl pathway; and the central section depicts the fermentation of polysaccharides by gut microbiota to produce butyrate
